STK4 (serine/threonine kinase 4)
Homo sapiens, PhosphoSitePlus regulatory sites

Protein type: Autophagy; EC 2.7.11.1; KINASE; Kinase, protein; Protein kinase, STE; Protein kinase, Ser/Thr (non-receptor)
UniProt: Q13043

Modified sites with a known effect (10):
- K35 acetylation: EVFDVLEkLGEGSYG | domain Pkinase | function: protein stabilization; molecular association, regulation | process: carcinogenesis, inhibited | protein binding: HSC70 (disrupted) | PMID 26657153
- K59 dimethylation: TGQIVAIkQVPVESD | domain Pkinase | function: enzymatic activity, inhibited | PMID 28114269
- S82 phosphorylation: SIMQQCDsPHVVKYY | domain Pkinase | function: molecular association, regulation; intracellular localization; enzymatic activity, induced | process: apoptosis, altered | protein binding: MST1 (induced) | PMID 20028971
- T120 phosphorylation: IIRLRNKtLTEDEIA | domain Pkinase | function: molecular association, regulation; intracellular localization; enzymatic activity, inhibited; phosphorylation | process: carcinogenesis, induced; apoptosis, altered; cell growth, induced; transcription, induced; signaling pathway regulation | protein binding: AR (disrupted) | note: regulates autophosphorylation of MST1 T183; Hippo signaling pathway | PMID 19940129; 22619175
- T183 phosphorylation: DTMAKRNtVIGTPFW | domain Pkinase | function: activity, induced; molecular association, regulation; intracellular localization; phosphorylation; enzymatic activity, induced | process: cell cycle regulation; carcinogenesis, inhibited; cell growth, inhibited; apoptosis, induced; cell motility, inhibited; transcription, inhibited; signaling pathway regulation | protein binding: GJA1 (induced); MOBKL2A (induced) | PMID 11805089; 22619175; 24362629; 24872389; 30903103; 31679687; 32912229; 35429439; 35804016; 36115593; 36164986; 36622276; 37319316
- K285 ubiquitylation: HPFVRSAkGVSILRD | function: protein degradation; ubiquitination | process: cell growth, induced; transcription, induced; signaling pathway regulation | note: ubiquitylation and degradation attenuates MST1/2 tumor-suppressor function,  Smurf1-induced transcriptional output of Hippo signaling | PMID 37890777
- T353 phosphorylation: TMTDGANtMIEHDDT | function: molecular association, regulation | protein binding: MOB1A (induced); MST1 (disrupted) | note: fluorescence polarization | PMID 28373297; 28373298
- T367 phosphorylation: TLPSQLGtMVINAED | function: molecular association, regulation | protein binding: MOB1A (induced); MST1 (disrupted) | note: fluorescence polarization | PMID 28373297; 28373298
- T387 phosphorylation: TMKRRDEtMQPAKPS | function: protein stabilization; intracellular localization; enzymatic activity, inhibited; enzymatic activity, induced; phosphorylation | process: apoptosis, altered; apoptosis, inhibited | PMID 17726016; 20513427; 34348155
- Y433 phosphorylation: KIPQDGDyEFLKSWT | domain Mst1_SARAH | function: protein stabilization; molecular association, regulation; enzymatic activity, inhibited; phosphorylation; enzymatic activity, induced | process: apoptosis, induced | protein binding: FOXO3A (induced) | PMID 21715626; 30903103
